Regulog: DVU1063 - Desulfovibrionales
Species: Desulfovibrionales
Database: RegPrecise 3
Biological process: Motility
Regulator family: Fis
Regulator type: Transcription factor
Regulation mode: activator
Genomes: Desulfovibrio desulfuricans G20 (17 genes); Desulfovibrio vulgaris Hildenborough (19 genes); Desulfovibrio vulgaris str. Miyazaki F (19 genes); Lawsonia intracellularis PHE/MN1-00 (11 genes); Desulfohalobium retbaense DSM 5692 (3 genes); Desulfovibrio desulfuricans subsp. desulfuricans str. ATCC 27774 (14 genes); Desulfomicrobium baculatum DSM 4028 (9 genes); Desulfovibrio salexigens DSM 2638 (16 genes); Desulfovibrio magneticus RS-1 (14 genes)
Most common sites: GGCAAAAAATGCC, GGCAAAGCTTGCC, GGCAGATTCTGCC, GGCAGTTTTTTCC, GGAATTTTTTGCC, GGAAAAAAATTCC

Regulated gene orthologs, most conserved first:
- flgD (Flagellar basal-body rod modification protein FlgD): 8 of 9 genomes (Dde_1712, DVU1444, DvMF_0247, LI0567, Ddes_1260, Dbac_2433, Desal_3006, DMR_13740)
- flgE (Flagellar hook protein FlgE): 8 of 9 genomes (Dde_1711, DVU1443, DvMF_0246, LI0348, Ddes_2091, Dbac_1614, Desal_3005, DMR_13750)
- fliK (Flagellar hook-length control protein FliK): 7 of 9 genomes (Dde_1713, DVU1445, DvMF_0248, LI0568, Ddes_1259, Desal_3007, DMR_13730)
- fliD (Flagellar hook-associated protein FliD): 7 of 9 genomes (Dde_1120, DVU0863, DvMF_2912, LI0211, Ddes_0530, Desal_1249, DMR_03980)
- fliS (Flagellar biosynthesis protein FliS): 7 of 9 genomes (Dde_1119, DVU0862, DvMF_2911, LI0210, Ddes_0529, Desal_1248, DMR_03970)
- flgB (Flagellar basal-body rod protein FlgB): 6 of 9 genomes (Dde_0356, DVU0316, DvMF_2284, Dret_0653, Desal_1156, DMR_45020)
- flgC (Flagellar basal-body rod protein FlgC): 6 of 9 genomes (Dde_0355, DVU0315, DvMF_2285, Dret_0654, Desal_1155, DMR_45030)
- fliE (Flagellar hook-basal body complex protein FliE): 6 of 9 genomes (Dde_0354, DVU0314, DvMF_2286, Dret_0655, Desal_1154, DMR_45040)
- fliF (Flagellar M-ring protein FliF): 5 of 9 genomes (Dde_0353, DVU0313, DvMF_2287, Desal_1153, DMR_45050)
- fliG (Flagellar motor switch protein FliG): 5 of 9 genomes (Dde_0352, DVU0312, DvMF_2288, Desal_1152, DMR_45060)
- fliH (Flagellar assembly protein FliH): 5 of 9 genomes (Dde_0351, DVU0311, DvMF_2289, Desal_1151, DMR_45070)
- fliI (flagellar protein export ATPase FliI): 5 of 9 genomes (Dde_0350, DVU0310, DvMF_2290, Desal_1150, DMR_45080)
- flaB1 (Flagellin protein FlaA): 4 of 9 genomes (Dde_1709, DVU1441, DvMF_0244, Desal_3004)
- flgK (Flagellar hook-associated protein FlgK): 3 of 9 genomes (LI0747, Ddes_2001, Dbac_2403)
- flgL (Flagellar hook-associated protein FlgL): 3 of 9 genomes (LI0748, Ddes_2000, Dbac_2402)
- fliW (Flagellar assembly factor FliW): 3 of 9 genomes (LI0749, Ddes_1998, Dbac_2400)
- csrA (Carbon storage regulator): 2 of 9 genomes (Ddes_1999, Dbac_2401)
- fliC (flagellin domain protein): 1 of 9 genomes (DMR_10270)
